Regulon: HisR regulon
Organism: Clostridium nexile DSM 1787
Source: RegPrecise 3
Regulator type: Transcription factor
Regulation mode: repressor
Size: 9 genes in 3 operons
Method: comparative genomics reconstruction; positions are relative to the first gene's start codon
Biological process: Histidine biosynthesis
Effector: Histidine
Regulator family: TrpR
Regulator locus tag: CLONEX_00021
Regulog: HisR - Clostridia-3

Regulated operons:
Operon hisX-hisY-hisZ
  Site: TAATTTAGTGTGGTAGAGTA at -54 (score 4.8)
  hisX (CLONEX_03079): Histidine ABC transporter, histidine-binding protein (TC 3.A.1)
  hisY (CLONEX_03078): Histidine ABC transporter, permease protein
  hisZ (CLONEX_03077): Histidine ABC transporter, ATP-binding protein
Operon hisZ-hisG-hisD-hisB-hisIE
  Sites: TATTTTAATATGGTAGCGTA at -40 (score 4.4); TATGGTAGCGTAATAAAGTA at -32 (score 4.6)
  hisZ (CLONEX_02879): ATP phosphoribosyltransferase regulatory subunit (EC 2.4.2.17)
  hisG (CLONEX_02878): ATP phosphoribosyltransferase catalytic subunit (EC 2.4.2.17)
  hisD (CLONEX_02877): Histidinol dehydrogenase (EC 1.1.1.23)
  hisB (CLONEX_02876): Imidazoleglycerol-phosphate dehydratase (EC 4.2.1.19)
  hisIE (CLONEX_02875): Phosphoribosyl-AMP cyclohydrolase (EC 3.5.4.19) / Phosphoribosyl-ATP pyrophosphatase (EC 3.6.1.31)
Operon hisR
  Site: GAGTTTACTGTGCTAAAATA at -54 (score 5)
  hisR (CLONEX_00021): Predicted histidine repressor, TrpR family
